fam (ZFIN:ZDB-GENE-070117-2055)
Organism: Danio rerio
Type: Gene Ontology causal activity model

Annotated activities:
- ZDB-GENE-070117-2055 acts causally upstream of or within pigmentation [mutant phenotype: PMID 9007256]